EC 3.5.4.4: adenosine deaminase (BRENDA) (part 5 of 6)
Reaction: adenosine + H2O = Inosine + NH3

Da Silva, A.S.; Belle, L.P.; Bitencourt, P.E.; Perez, H.A.; Thome, G.R.; Costa, M.M.; Oliveira, C.B.; Teixeira, M.M.; Moretto, M.B.; Mazzanti, C.M.; Lopes, S.T.; Monteiro, S.G. Trypanosoma evansi: adenosine deaminase activity in the brain of infected rats (2011), Exp. Parasitol., 127, 173-177.
Organisms: Rattus norvegicus
Substrates and products: adenosine + H2O -> inosine + NH3
Function: physiological function (Trypanosoma evansi infection results in either the reduction or increase in the ADA activity in brain of rat. Alterations in ADA activity of the brain in Trypanosoma evansi-infected rats may have implications for pathogenesis of the disease)
Source tissue: brain
Names used: ADA; adenosine deaminase

Da Silva, A.S.; Pimentel, V.C.; Jaques, J.A.; Wolkmer, P.; Tavares, K.C.; Lazzarotto, C.R.; Miletti, L.C.; Schetinger, M.R.; Mazzanti, C.M.; Lopes, S.T.; Monteiro, S.G. Biochemical detection of adenosine deaminase in Trypanosoma evansi (2011), Exp. Parasitol., 128, 298-300.
Organisms: Trypanosoma evansi
Substrates and products: adenosine + H2O -> inosine + NH3
Specific activity: ADA activity is observed in the parasites at all concentrations tested and its activity is proportional to the concentration of protein, ranging between 0.64 and 2.24 U/l in the lowest and highest concentration of protein, respectively
Temperature optimum: 37 °C (assay at)
Names used: ADA; adenosine deaminase

Yadav, S.; Saxena, J.K.; Dwivedi, U.N. Purification and characterization of Plasmodium yoelii adenosine deaminase (2011), Exp. Parasitol., 129, 368-374.
Organisms: Plasmodium yoelii
Substrates and products: 2'-deoxyadenosine + H2O -> 2'-deoxyinosine + NH3; adenosine + H2O -> inosine + NH3
Inhibitors (-): DEPC; erythro-9-(2-hydroxy-3-nonyl)adenine; N-ethylmaleimide; p-chloromercuribenzoate; Urea
Ki: 0.0005 mM for erythro-9-(2-hydroxy-3-nonyl)adenine (pH 7.4, 37°C)
KM: 0.034 mM for 2'-deoxyadenosine (pH 7.4, 37°C); 0.041 mM for adenosine (pH 7.4, 37°C)
Subunits: monomer
Molecular weight: 41000 Da (SDS-PAGE)
pH optimum: 7.4
Temperature optimum: 37 °C
Thermal stability: 70 °C (complete loss of activity)
Purification: using ion exchange chromatography and gel filtration
Names used: adenosine deaminase

Weizenmann, M.; Frasson, A.; de Barros, M.; Vieira, P.; Rosemberg, D.; De Carli, G.; Bogo, M.; Bonan, C.; Tasca, T. Kinetic characterization and gene expression of adenosine deaminase in intact trophozoites of Trichomonas vaginalis (2011), FEMS Microbiol. Lett., 319, 115-124.
Organisms: Trichomonas vaginalis
Substrates and products: 2'-deoxyadenosine + H2O -> 2'-deoxyinosine + NH3; adenosine + H2O -> inosine + NH3
Inhibitors (-): Ca2+ (strong inhibition); erythro-9-(2-hydroxy-3-nonyl)adenine; Mg2+ (strong inhibition)
KM: 1.13 mM for adenosine (pH 7.5, 37°C, Vmax is 2.61 nmol NH3/min/mg protein)
pH optimum: 7.5
pH range: 6.5-8.5
Names used: ADA

Pornbanlualap, S.; Chalopagorn, P. Adenosine deaminase from Streptomyces coelicolor: Recombinant expression, purification and characterization (2011), Protein Expr. Purif., 78, 167-173.
Organisms: Streptomyces coelicolor
Substrates and products: 2'-deoxyadenosine + H2O -> 2'-deoxyinosine + NH3; adenosine + H2O -> inosine + NH3
Inhibitors (-): 2'-deoxycoformycin; coformycin
Ki: 0.00000025 mM for coformycin (37°C, pH not specified in the publication); 0.0000034 mM for 2'-deoxycoformycin (37°C, pH not specified in the publication)
KM: 0.029 mM for adenosine (37°C, pH not specified in the publication); 0.56 mM for 2'-deoxyadenosine (37°C, pH not specified in the publication)
kcat: 11.5 s-1 for adenosine (37°C, pH not specified in the publication)
Subunits: tetramer (SDS-PAGE, 4 * 48400)
Molecular weight: 48400 Da (SDS-PAGE); 182000 Da (gel filtration)
Names used: adenosine deaminase; SCO4901

Miller, D.; O'Brien, K.; Xu, H.; White, R.H. Identification of a 5'-deoxyadenosine deaminase in Methanocaldococcus jannaschii and its possible role in recycling the radical S-adenosylmethionine enzyme reaction product 5'-deoxyadenosine (2013), J. Bacteriol., 196, 1064-1072.
Organisms: Methanocaldococcus jannaschii, Methanocaldococcus jannaschii DSM 2661
Protein: dadD (Q58936) [Methanocaldococcus jannaschii, Methanocaldococcus jannaschii DSM 2661]
Substrates and products: adenosine + H2O -> inosine + NH3 (catalytic efficiency of the enzyme for 5'-deoxyadenosine is 1000fold higher than for S-methyl-5'-thioadenosine, and 10000fold hgher than with S-adenosyl-L-homocysteine or adenosine) [Methanocaldococcus jannaschii, Methanocaldococcus jannaschii DSM 2661]
Metals and ions: Fe2+ (the activity found in the enzymes expressed with added Zn(II) and added Fe(II) are 2fold higher than when expressed with Ni(II) or without additional metal) [Methanocaldococcus jannaschii]; metal-dependent enzyme. The metal can not be removed from the enzyme nor can the nature of the catalytic metal be established. Dialysis of the wild-type enzyme for 3 days against a dipicolinic acid containing buffer fails to show any lowering enzyme activity, again indicating that chelation is not able to remove the bound metal in the active site. The catalytic metal is not removed by EDTA [Methanocaldococcus jannaschii]; Ni2+ (the activity found in the enzymes expressed with added Zn(II) and added Fe(II) are 2fold higher than when expressed with Ni(II) or without additional metal) [Methanocaldococcus jannaschii]; Zn2+ (the activity found in the enzymes expressed with added Zn(II) and added Fe(II) are 2fold higher than when expressed with Ni(II) or without additional metal) [Methanocaldococcus jannaschii]
Activators (+): EDTA (stimulates) [Methanocaldococcus jannaschii]
KM: 0.072 mM for adenosine (pH and temperature not specified in the publication, mutant enzyme Y136R) [Methanocaldococcus jannaschii]; 0.15 mM for adenosine (pH and temperature not specified in the publication, wild-type enzyme) [Methanocaldococcus jannaschii]; 0.15 mM for adenosine (pH and temperature not specified in the publication, mutant enzyme E150R) [Methanocaldococcus jannaschii]
kcat: 110 s-1 for adenosine (pH and temperature not specified in the publication, wild-type enzyme) [Methanocaldococcus jannaschii]; 110 s-1 for adenosine (pH and temperature not specified in the publication, mutant enzyme E150R) [Methanocaldococcus jannaschii]; 140 s-1 for adenosine (pH and temperature not specified in the publication, mutant enzyme Y136R) [Methanocaldococcus jannaschii]
kcat/KM: 750 mM-1 s-1 for adenosine (pH and temperature not specified in the publication, wild-type enzyme) [Methanocaldococcus jannaschii]; 750 mM-1 s-1 for adenosine (pH and temperature not specified in the publication, mutant enzyme E150R) [Methanocaldococcus jannaschii]; 2900 mM-1 s-1 for adenosine (pH and temperature not specified in the publication, mutant enzyme Y136R) [Methanocaldococcus jannaschii]
Function: metabolism (the enzyme is involved in the recycling of 5'-deoxyadenosine, whereupon the 5'-deoxyribose moiety of 5'-deoxyinosine is further metabolized to deoxyhexoses used for the biosynthesis of aromatic amino acids in methanogens) [Methanocaldococcus jannaschii]
Variants: C294S (the wild-type and the C294S mutant strains are stable after heating for 10 min at 60°C) [Methanocaldococcus jannaschii]; E150R (less thermostable than wild-type enzyme, stable for only 10 min at 50°C) [Methanocaldococcus jannaschii]; Y136R (less thermostable than wild-type enzyme, stable for only 10 min at 50°C) [Methanocaldococcus jannaschii]; Y136R/E150R (no activity with adenosine) [Methanocaldococcus jannaschii]
Subunits: tetramer (4 * 57500) [Methanocaldococcus jannaschii]
Molecular weight: 57500 Da (4 * 57500) [Methanocaldococcus jannaschii]; 230000 Da (gel filtration) [Methanocaldococcus jannaschii]
Thermal stability: 50 °C (10 min, mutant enzyme Y136R/E150R loses 65% of its activity, mutant enzyme Y136R loses 20% of its activity, mutant enzyme E150R loses% of its activity) [Methanocaldococcus jannaschii]; 60 °C (10 min, wild-type enzyme loses 10% of its activity, mutant enzyme Y136R loses 60% of its activity, mutant enzyme E150R loses 75% of its activity) [Methanocaldococcus jannaschii]; 70 °C (10 min, mutant enzyme loses 66% of its activity) [Methanocaldococcus jannaschii]
Cloning: expression in Escherichia coli [Methanocaldococcus jannaschii]
Names used: MJ1541 (locus name) [Methanocaldococcus jannaschii]

Durak, Z.E.; Kocao?lu, E.H.; Oztuerk, B. Static magnetic field inhibits adenosine deaminase activity in cancerous and noncancerous human gastric tissues (2014), Cancer Biother. Radiopharm., 29, 162-165.
Organisms: Homo sapiens
Natural substrates and products: adenosine + H2O -> inosine + NH3
Expression: down-regulated (enzyme activity is lowered in gastric tissues treated with the static magnetic field); no change of activity is observed in the enzyme activity of colon tissues treated with the static magnetic field
Source tissue: colon; colon cancer cell; gastric cancer cell; stomach
Names used: ADA

Lougiakis, N.; Marakos, P.; Pouli, N.; Fragopoulou, E.; Tenta, R. Synthesis of new nebularine analogues and their inhibitory activity against adenosine deaminase (2015), Chem. Pharm. Bull., 63, 134-142.
Organisms: Bos taurus
Protein: ADA (P56658)
Natural substrates and products: adenosine + H2O -> inosine + NH3
Inhibitors (-): 2,2,2-trifluoro-N-[7-chloro-5-methyl-3-(2,3,5-tri-O-acetyl-beta-D-ribofuranosyl)-3H-imidazo[4,5-b]pyridin-6-yl]-acetamide (20% inhibition at 0.4 mM); 2,2,2-trifluoro-N-[7-chloro-5-methyl-3-(beta-D-ribofuranosyl)-3H-imidazo[4,5-b]pyridin-6-yl]acetamide (23% inhibition at 0.4 mM); 5-(beta-D-ribofuranosyl)-1H,5H-imidazo[4,5-b]pyrazolo[3,4-e]pyridine (25% inhibition at 0.4 mM); 5-methyl-3-(2,3,5-tri-O-acetyl-beta-D-ribofuranosyl)-3H-imidazo[4,5-b]pyridin-6-amine (19% inhibition at 0.4 mM); 5-methyl-3-(beta-D-ribofuranosyl)-3H-imidazo[4,5-b]pyridin-6-amine (6% inhibition at 0.4 mM); 5-methyl-6-nitro-3-(2,3,5-tri-O-acetyl-beta-D-ribofuranosyl)-3H-imidazo[4,5-b]pyridine (31% inhibition at 0.4 mM); 5-methyl-6-nitro-3-(beta-D-ribofuranosyl)-3H-imidazo[4,5-b]pyridine (25% inhibition at 0.4 mM); 7-(beta-D-ribofuranosyl)-1H,7H-imidazo[4,5-b]pyrazolo[3,4-e]pyridine (7% inhibition at 0.4 mM); 7-chloro-5-methyl-3-(beta-D-ribofuranosyl)-3H-imidazo[4,5-b]pyridin-6-amine (15% inhibition at 0.4 mM); nebularine (i.e. 9-beta-D-ribofuranosylpurine, competitive inhibitor); pentostatin
Source tissue: spleen
Names used: ADA

Lu, J.; Grenache, D.G. Development of a rapid, microplate-based kinetic assay for measuring adenosine deaminase activity in body fluids (2012), Clin. Chim. Acta, 413, 1637-1640.
Organisms: Homo sapiens
Natural substrates and products: adenosine + H2O -> inosine + NH3
KM: 0.021 mM for adenosine (at pH 7.4 and 37°C)
Source tissue: cerebrospinal fluid; peritoneal fluid; pleural fluid
Storage: -20°C, 30 days, the enzyme remains stable; 25°C, 1 day, the enzyme remains stable; 4-8°C, 7 days, the enzyme remains stable
Names used: ADA

Stuer-Lauridsen, B.; Nygaard, P. Purine salvage in two halophilic archaea: characterization of salvage pathways and isolation of mutants resistant to purine analogs (1998), J. Bacteriol., 180, 457-463.
Organisms: Halobacterium salinarum, Haloferax volcanii
Substrates and products: adenosine + H2O -> inosine + NH3 [Halobacterium salinarum, Haloferax volcanii]
Specific activity: 120 µmol/min/mg (crude cell extract, pH 7.5, temperature not specified in the publication) [Haloferax volcanii]; 760 µmol/min/mg (crude cell extract, pH 7.5, temperature not specified in the publication) [Halobacterium salinarum]
Function: metabolism (comparison of growth characteristics including intracellular protein levels, RNA content, and nucleotide pool sizes between the extreme halophile Halobacterium halobium and the moderate halophile Haloferax volcanii. The differences in the metabolism of purine bases and nucleosides and the sensitivity to purine analogs between the two halobacteria are reflected in differences in purine enzyme levels) [Halobacterium salinarum, Haloferax volcanii]

Zimmermann, S.C.; Sadler, J.M.; ODaniel, P.I.; Kim, N.T.; Seley-Radtke, K.L. Reverse carbocyclic fleximers: synthesis of a new class of adenosine deaminase inhibitors (2013), Nucleosides Nucleotides Nucleic Acids, 32, 137-154.
Organisms: Bos taurus
Protein: ADA (P56658)
Natural substrates and products: adenosine + H2O -> inosine + NH3
Inhibitors (-): 1-[(2S,3R)-2,3-dihydroxycyclopentyl]-5-(1,3-thiazol-5-yl)pyrimidine-2,4(1H,3H)-dione (28% inhibition at 0.1 mM); 1-[(2S,3R)-2,3-dihydroxycyclopentyl]-5-(furan-2-yl)pyrimidine-2,4(1H,3H)-dione (35% inhibition at 0.1 mM); 1-[(2S,3R)-2,3-dihydroxycyclopentyl]-5-(thiophen-2-yl)pyrimidine-2,4(1H,3H)-dione (36% inhibition at 0.1 mM); 1-[(4R,5S)-4,5-dihydroxycyclopent-2-en-1-yl]-5-(1,3-thiazol-5-yl)pyrimidine-2,4(1H,3H)-dione (49% inhibition at 0.1 mM); 1-[(4R,5S)-4,5-dihydroxycyclopent-2-en-1-yl]-5-(furan-2-yl)pyrimidine-2,4(1H,3H)-dione (55% inhibition at 0.1 mM); 1-[(4R,5S)-4,5-dihydroxycyclopent-2-en-1-yl]-5-(thiophen-2-yl)pyrimidine-2,4(1H,3H)-dione (48% inhibition at 0.1 mM); Inosine (31% inhibition at 0.1 mM)
Names used: ADA

Kandalkar, S.R.; Ramaiah, P.A.; Joshi, M.; Wavhal, A.; Waman, Y.; Raje, A.A.; Tambe, A.; Ansari, S.; De, S.; Palle, V.P.; Mookhtiar, K.A.; Deshpande, A.M.; Barawkar, D.A. Modifications of flexible nonyl chain and nucleobase head group of (+)-erythro-9-(2s-hydroxy-3s-nonyl)adenine [(+)-EHNA] as adenosine deaminase inhibitors (2017), Bioorg. Med. Chem., 25, 5799-5819 .
Organisms: Bos taurus
Protein: ADA (P56658)
Inhibitors (-): (+)-erythro-9-(2-hydroxy-3-nonyl)adenine; (2S,3R)-3-(6-amino-9H-purin-9-yl)-5-[3-(trifluoromethyl)phenyl]pentan-2-ol (comopound shows suitable balance of potency, microsomal stability and demonstrates better pharmacokinetic properties as compared to (+)-erythro-9-(2-hydroxy-3-nonyl)adenine); (2S,3R)-3-(6-amino-9H-purin-9-yl)-5-[4-(trifluoromethyl)phenyl]pentan-2-ol (comopound shows suitable balance of potency, microsomal stability and demonstrates better pharmacokinetic properties as compared to (+)-erythro-9-(2-hydroxy-3-nonyl)adenine); 1-[(3R,4S)-4-hydroxy-1-[3-(trifluoromethyl)phenyl]pentan-3-yl]-1H-imidazole-4-carboxamide (comopound shows suitable balance of potency, microsomal stability and demonstrates better pharmacokinetic properties as compared to (+)-erythro-9-(2-hydroxy-3-nonyl)adenine)
Ki: 0.00000011 mM for (2S,3R)-3-(6-amino-9H-purin-9-yl)-5-[3-(trifluoromethyl)phenyl]pentan-2-ol (pH 7.0, temperature not specified in the publication); 0.0000022 mM for (+)-erythro-9-(2-hydroxy-3-nonyl)adenine (pH 7.0, temperature not specified in the publication); 0.0000052 mM for (2S,3R)-3-(6-amino-9H-purin-9-yl)-5-[4-(trifluoromethyl)phenyl]pentan-2-ol (pH 7.0, temperature not specified in the publication); 0.0000059 mM for 1-[(3R,4S)-4-hydroxy-1-[3-(trifluoromethyl)phenyl]pentan-3-yl]-1H-imidazole-4-carboxamide (pH 7.0, temperature not specified in the publication)

Qi, Y.; Li, Y.; Bao, J.J. Development of a capillary electrophoresis method for analyzing adenosine deaminase and purine nucleoside phosphorylase and its application in inhibitor screening (2016), Anal. Biochem., 506, 31-44 .
Organisms: Homo sapiens, Mus musculus
Protein: Ada (P03958) [Mus musculus]
Natural substrates and products: adenosine + H2O => inosine + NH3 [Homo sapiens]; adenosine + H2O -> inosine + NH3 [Mus musculus]
Inhibitors (-): strong inhibition by the traditional Chinese medicines Rhizoma Chuanxiong and Angelica sinensis [Homo sapiens]
KM: 0.22 mM for adenosine (pH 7.4, 37°C) [Homo sapiens]
Source tissue: erythrocyte [Homo sapiens]; erythrocyte (apparent activity difference between healthy and hepatoma mice) [Mus musculus]
pH optimum: 7.4 [Homo sapiens]
pH range: 6.5-8 (pH 6.5: about 85% of maximal activity, pH 8.0: about 70% of maximal activity) [Homo sapiens]
Application: analysis (a capillary electrophoresis method for simultaneous analysis of adenosine deaminase in red blood cells is developed. The method is also successfully applied in the inhibitor screening from traditional Chinese medicines) [Homo sapiens]
Names used: ADA [Homo sapiens, Mus musculus]

Jaruwat, A.; Riangrungroj, P.; Ubonprasert, S.; Sae-Ueng, U.; Kuaprasert, B.; Yuthavong, Y.; Leartsakulpanich, U.; Chitnumsub, P. Crystal structure of Plasmodium falciparum adenosine deaminase reveals a novel binding pocket for inosine (2019), Arch. Biochem. Biophys., 667, 6-13 .
Organisms: Homo sapiens, Plasmodium falciparum
Protein: ADA (P00813) [Homo sapiens]; ADA (Q8IJA9) [Plasmodium falciparum]
Natural substrates and products: adenosine + H2O => inosine + NH3 [Homo sapiens, Plasmodium falciparum]
Substrates and products: 5'-methylthioadenosine + H2O => 5'-methylthioinosine + NH3 [Plasmodium falciparum]; adenosine + H2O => inosine + NH3 (the enzyme shows no activity with 5'-methylthioinosine) [Homo sapiens]
KM: 0.00943 mM for adenosine (pH 8.0, temperature not specified in the publication, mutant enzyme T174I) [Plasmodium falciparum]; 0.01728 mM for adenosine (pH 8.0, temperature not specified in the publication, mutant enzyme, wild-type enzyme (refolded)) [Homo sapiens]; 0.01784 mM for adenosine (pH 8.0, temperature not specified in the publication, wild-type enzyme) [Plasmodium falciparum]; 0.02064 mM for adenosine (pH 8.0, temperature not specified in the publication, wild-type enzyme) [Homo sapiens]; 0.02113 mM for adenosine (pH 8.0, temperature not specified in the publication, mutant enzyme L179H) [Plasmodium falciparum]; 0.02344 mM for adenosine (pH 8.0, temperature not specified in the publication, mutant enzyme C27Q/L227I) [Plasmodium falciparum]; 0.0306 mM for 5'-methylthioadenosine (pH 8.0, temperature not specified in the publication, wild-type enzyme) [Plasmodium falciparum]; 0.03874 mM for adenosine (pH 8.0, temperature not specified in the publication, mutant enzyme M155A) [Homo sapiens]; 0.04203 mM for adenosine (pH 8.0, temperature not specified in the publication, mutant enzyme T174A) [Plasmodium falciparum]; 0.04461 mM for 5'-methylthioadenosine (pH 8.0, temperature not specified in the publication, mutant enzyme C27Q/L227I) [Plasmodium falciparum]; 0.05256 mM for 5'-methylthioadenosine (pH 8.0, temperature not specified in the publication, mutant enzyme L179H) [Plasmodium falciparum]; 0.05641 mM for adenosine (pH 8.0, temperature not specified in the publication, mutant enzyme M155A (refolded)) [Homo sapiens]; 0.12628 mM for adenosine (pH 8.0, temperature not specified in the publication, mutant enzyme D176A) [Plasmodium falciparum]; 0.15897 mM for adenosine (pH 8.0, temperature not specified in the publication, mutant enzyme D176A/L179A) [Plasmodium falciparum]; 0.20034 mM for 5'-methylthioadenosine (pH 8.0, temperature not specified in the publication, mutant enzyme T174A) [Plasmodium falciparum]; 0.22422 mM for 5'-methylthioadenosine (pH 8.0, temperature not specified in the publication, mutant enzyme D176A/L179A) [Plasmodium falciparum]; 0.25326 mM for 5'-methylthioadenosine (pH 8.0, temperature not specified in the publication, mutant enzyme D176M) [Plasmodium falciparum]; 0.26747 mM for 5'-methylthioadenosine (pH 8.0, temperature not specified in the publication, mutant enzyme T174I) [Plasmodium falciparum]; 0.28928 mM for 5'-methylthioadenosine (pH 8.0, temperature not specified in the publication, mutant enzyme D176A) [Plasmodium falciparum]; 0.29961 mM for adenosine (pH 8.0, temperature not specified in the publication, mutant enzyme D176M) [Plasmodium falciparum]; 0.32206 mM for adenosine (pH 8.0, temperature not specified in the publication, mutant enzyme F136L) [Plasmodium falciparum]; 0.37605 mM for 5'-methylthioadenosine (pH 8.0, temperature not specified in the publication, mutant enzyme F136L) [Plasmodium falciparum]
kcat: 0.31 s-1 for adenosine (pH 8.0, temperature not specified in the publication, mutant enzyme D176A/L179A) [Plasmodium falciparum]; 0.33 s-1 for 5'-methylthioadenosine (pH 8.0, temperature not specified in the publication, mutant enzyme T174I) [Plasmodium falciparum]; 0.69 s-1 for 5'-methylthioadenosine (pH 8.0, temperature not specified in the publication, mutant enzyme F136L) [Plasmodium falciparum]; 0.97 s-1 for adenosine (pH 8.0, temperature not specified in the publication, mutant enzyme D176M) [Plasmodium falciparum]; 1.31 s-1 for adenosine (pH 8.0, temperature not specified in the publication, mutant enzyme F136L) [Plasmodium falciparum]; 1.75 s-1 for 5'-methylthioadenosine (pH 8.0, temperature not specified in the publication, mutant enzyme D176A/L179A) [Plasmodium falciparum]; 1.78 s-1 for 5'-methylthioadenosine (pH 8.0, temperature not specified in the publication, mutant enzyme D176M) [Plasmodium falciparum]; 2.42 s-1 for adenosine (pH 8.0, temperature not specified in the publication, mutant enzyme T174I) [Plasmodium falciparum]; 4.1 s-1 for adenosine (pH 8.0, temperature not specified in the publication, wild-type enzyme) [Plasmodium falciparum]; 4.41 s-1 for adenosine (pH 8.0, temperature not specified in the publication, mutant enzyme L179H) [Plasmodium falciparum]; 4.48 s-1 for 5'-methylthioadenosine (pH 8.0, temperature not specified in the publication, mutant enzyme T174A) [Plasmodium falciparum]; 5.35 s-1 for adenosine (pH 8.0, temperature not specified in the publication, mutant enzyme M155A (refolded)) [Homo sapiens]; 5.49 s-1 for 5'-methylthioadenosine (pH 8.0, temperature not specified in the publication, mutant enzyme D176A) [Plasmodium falciparum]; 5.59 s-1 for adenosine (pH 8.0, temperature not specified in the publication, mutant enzyme D176A) [Plasmodium falciparum]; 6.16 s-1 for adenosine (pH 8.0, temperature not specified in the publication, mutant enzyme C27Q/L227I) [Plasmodium falciparum]; 7.45 s-1 for adenosine (pH 8.0, temperature not specified in the publication, mutant enzyme T174A) [Plasmodium falciparum]; 12.17 s-1 for 5'-methylthioadenosine (pH 8.0, temperature not specified in the publication, mutant enzyme C27Q/L227I) [Plasmodium falciparum]; 13.92 s-1 for 5'-methylthioadenosine (pH 8.0, temperature not specified in the publication, wild-type enzyme) [Plasmodium falciparum]; 14.07 s-1 for 5'-methylthioadenosine (pH 8.0, temperature not specified in the publication, mutant enzyme L179H) [Plasmodium falciparum]; 28.69 s-1 for adenosine (pH 8.0, temperature not specified in the publication, mutant enzyme M155A) [Homo sapiens]; 40.71 s-1 for adenosine (pH 8.0, temperature not specified in the publication, mutant enzyme, wild-type enzyme (refolded)) [Homo sapiens]; 80.04 s-1 for adenosine (pH 8.0, temperature not specified in the publication, wild-type enzyme) [Homo sapiens]
kcat/KM: 1 mM-1 s-1 for 5'-methylthioadenosine (pH 8.0, temperature not specified in the publication, mutant enzyme T174I) [Plasmodium falciparum]; 2 mM-1 s-1 for adenosine (pH 8.0, temperature not specified in the publication, mutant enzyme D176A/L179A) [Plasmodium falciparum]; 2 mM-1 s-1 for 5'-methylthioadenosine (pH 8.0, temperature not specified in the publication, mutant enzyme F136L) [Plasmodium falciparum]; 3 mM-1 s-1 for adenosine (pH 8.0, temperature not specified in the publication, mutant enzyme D176M) [Plasmodium falciparum]; 4 mM-1 s-1 for adenosine (pH 8.0, temperature not specified in the publication, mutant enzyme F136L) [Plasmodium falciparum]; 7 mM-1 s-1 for 5'-methylthioadenosine (pH 8.0, temperature not specified in the publication, mutant enzyme D176M) [Plasmodium falciparum]; 8 mM-1 s-1 for 5'-methylthioadenosine (pH 8.0, temperature not specified in the publication, mutant enzyme D176A/L179A) [Plasmodium falciparum]; 20 mM-1 s-1 for 5'-methylthioadenosine (pH 8.0, temperature not specified in the publication, mutant enzyme D176A) [Plasmodium falciparum]; 20 mM-1 s-1 for 5'-methylthioadenosine (pH 8.0, temperature not specified in the publication, mutant enzyme T174A) [Plasmodium falciparum]; 40 mM-1 s-1 for adenosine (pH 8.0, temperature not specified in the publication, mutant enzyme D176A) [Plasmodium falciparum]; 90 mM-1 s-1 for adenosine (pH 8.0, temperature not specified in the publication, mutant enzyme M155A (refolded)) [Homo sapiens]; 180 mM-1 s-1 for adenosine (pH 8.0, temperature not specified in the publication, mutant enzyme T174A) [Plasmodium falciparum]; 210 mM-1 s-1 for adenosine (pH 8.0, temperature not specified in the publication, mutant enzyme L179H) [Plasmodium falciparum]; 230 mM-1 s-1 for adenosine (pH 8.0, temperature not specified in the publication, wild-type enzyme) [Plasmodium falciparum]; 260 mM-1 s-1 for adenosine (pH 8.0, temperature not specified in the publication, mutant enzyme C27Q/L227I) [Plasmodium falciparum]; 260 mM-1 s-1 for adenosine (pH 8.0, temperature not specified in the publication, mutant enzyme T174I) [Plasmodium falciparum]; 270 mM-1 s-1 for 5'-methylthioadenosine (pH 8.0, temperature not specified in the publication, mutant enzyme C27Q/L227I) [Plasmodium falciparum]; 270 mM-1 s-1 for 5'-methylthioadenosine (pH 8.0, temperature not specified in the publication, mutant enzyme L179H) [Plasmodium falciparum]; 450 mM-1 s-1 for 5'-methylthioadenosine (pH 8.0, temperature not specified in the publication, wild-type enzyme) [Plasmodium falciparum]; 740 mM-1 s-1 for adenosine (pH 8.0, temperature not specified in the publication, mutant enzyme M155A) [Homo sapiens]; 2360 mM-1 s-1 for adenosine (pH 8.0, temperature not specified in the publication, mutant enzyme, wild-type enzyme (refolded)) [Homo sapiens]; 3880 mM-1 s-1 for adenosine (pH 8.0, temperature not specified in the publication, wild-type enzyme) [Homo sapiens]
Function: metabolism (Plasmodium falciparum, a malarial pathogen, can only synthesize purine nucleotides employing a salvage pathway because it lacks de novo biosynthesis. Adenosine deaminase, one of the three purine salvage enzymes) [Plasmodium falciparum]
Variants: C27Q/L227I (the mutation promotes crystallization via crystal packing and to prevents intermolecular disulfide bond formation. The surface engineered enzyme is kinetically comparable to the wild type enzyme) [Plasmodium falciparum]; D176A (mutation reduces adenosine and 5'-methylthioadenosine substrate affnity) [Plasmodium falciparum]; D176M (mutation reduces adenosine and 5'-methylthioadenosine substrate affnity) [Plasmodium falciparum]; F136L (mutant enzyme shows increased Km (more than 10fold) for adenosine and 5'-methylthioinosine) [Plasmodium falciparum]; M155D (mutation reduces kcat) [Homo sapiens]; T174A (mutation affects 5'-methylthioadenosine binding affinity) [Plasmodium falciparum]; T174I (mutation affects 5'-methylthioadenosine binding affinity) [Plasmodium falciparum]
Crystal structure: crystal structure of a surface engineered adenosine deaminase at a resolution of 2.48 A [Plasmodium falciparum]
Cloning: expressed in Escherichia coli BL21(DE3) [Plasmodium falciparum]

Arun, K. G.; Sharanya, C.S.; Abhithaj, J.; Sadasivan, C. Biochemical and computational insights of adenosine deaminase inhibition by Epigallocatechin gallate (2019), Comput. Biol. Chem., 83, 107111 .
Organisms: Bos taurus
Protein: ADA (P56658)
Natural substrates and products: adenosine + H2O -> inosine + NH3 (key enzyme involved in the purine metabolism)
Substrates and products: adenosine + H2O => inosine + NH3
Inhibitors (-): epigallocatechin gallate (most abundant and biologically active ?avonoid present in green tea, strong competitive inhibitory activity)
Function: metabolism (key enzyme involved in the purine metabolism)

Fracasso, M.; Da Silva, A.S.; Baldissera, M.D.; Bottari, N.B.; Gabriel, M.E.; Piva, M.M.; Stedille, F.A.; Christ, R.; Rhoden, L.A.; Henker, L.C.; Moresch, V.M.; Schetinger, M.R.; Mendes, R.E. Activities of ectonucleotidases and adenosine deaminase in platelets of cattle experimentally infected by Fasciola hepatica (2017), Exp. Parasitol., 176, 16-20 .
Organisms: Bos taurus
Protein: ADA (P56658)
Natural substrates and products: adenosine + H2O => inosine + NH3
Function: physiological function (adenosine deaminase is important in regulating the concentration of adenine nucleotides, molecules known to be involved on platelet aggregation)
Source tissue: blood platelet (activity is determined in cattle experimentally infected by Fasciola hepatica on days 20, 40, 60 and 80 post-infection. A reduction in activity on day 20 post-infection, as well as an increase in adenosine deaminase activity on days 40 and 60 post-infection is observed when compared to the control. Based on these results, it can be conclude that ATP, ADP and AMP hydrolysis and adenosine deamination are altered in platelets of cattle infected by Fasciola hepatica)
Names used: ADA

Parra-Ruiz, J.; Ramos, V.; Duenas, C.; Coronado-Alvarez, N.M.; Cabo-Magadan, R.; Portillo-Tunon, V.; Vinuesa, D.; Munoz-Medina, L.; Hernandez-Quero, J. Rational application of adenosine deaminase activity in cerebrospinal fluid for the diagnosis of tuberculous meningitis (2015), Infection, 43, 531-535 .
Organisms: Homo sapiens
Source tissue: cerebrospinal fluid
Application: medicine the adenosine deaminase activity in the cerebrospinal fluid is a good tool for early initiation of anti-tuberculous therapy while waiting for definite confirmation. A simple algorithm is identified that combines adenosine deaminase activity and some readily available biochemical parameters in cerebrospinal fluid, adenosine deaminase above 11.5 U/l + glucose above 65 mg/dl + leukocytes aboved 13.5 cell/mm3, as the better predictor to guide prompt initiation of anti-tuberculous therapy and should be considered in patients with low prevalence of tuberculosis

Ruggiero, V.; Cacace, E.; Era, B.; Fais, A. Soluble adenosine deaminase activity in fibromyalgia syndrome (2015), J. Musculoskelet. Pain, 23, 79-80 .
Organisms: Homo sapiens
Source tissue: blood serum enzyme activity is not significantly different between patients with fibromyalgia syndrome and controls

da Silva, A.S.; Santurio, J.M.; Roza, L.F.; Bottari, N.B.; Galli, G.M.; Morsch, V.M.; Schetinger, M.R.C.; Baldissera, M.D.; Stefani, L.M.; Radavelli, W.M.; Tomasi, T.; Boiago, M.M. Aflatoxins produced by Aspergillus parasiticus present in the diet of quails increase the activities of cholinesterase and adenosine deaminase (2017), Microb. Pathog., 107, 309-312 .
Organisms: Coturnix coturnix
Substrates and products: adenosine + H2O => inosine + NH3
Function: physiological function (increased activity of adenosine deaminase as an effect of aflatoxins intoxication contributes directly to the inflammatory process and tissue damage, and might be involved in disease development)
Expression: up-regulated (adenosine deaminase levels increases in animals intoxicated by aflatoxin compared to the control group)
Source tissue: blood serum (adenosine deaminase activity increases in serum of animal intoxicated by aflatoxins (group B)); brain (adenosine deaminase activity increases in brain of animal intoxicated by aflatoxins (group B)); liver (adenosine deaminase activity increases in liver of animal intoxicated by aflatoxins (group B))
Names used: ADA

Da Silva, A.S.; Baldissera, M.D.; Bottari, N.B.; Gabriel, M.E.; Rhoden, L.A.; Piva, M.M.; Christ, R.; Stedille, F.A.; Gris, A.; Morsch, V.M.; Schetinger, M.R.; Mendes, R.E. Oxidative stress and changes in adenosine deaminase activity of cattle experimentally infected by Fasciola hepatica (2017), Parasitology, 144, 520-526 .
Organisms: Bos taurus
Protein: ADA (P56658) (Friesian male cattle)
Function: metabolism (important enzyme in the purine metabolism. Oxidative stress occurs in cattle experimentally infected by Fasciola hepatica, mainly due to excessive production of reactive oxygen species in the course of fasciolosis, contributing to hepatic damage. Increase in hepatic adenosine deaminase activity may contribute to the inflammatory process)
Source tissue: blood serum (from Friesian male cattle. Animals infected with Fasciola hepatica show lower enzyme activity on days 40 and 60 post infection compared with the uninfected control. The reduction on seric activity on days 40 and 60 post-inection can contribute to restrict the inflammatory response, and the subsequent cellular damage); liver (from Friesian male cattle. Activity increases on day 100 post-infection (with Fasciola hepatica) contributed to the intense inflammatory process and oxidative damage due to the depletion of adenosine levels, an antiinflammatory molecule)
Names used: ADA